Organisms with evidence: Klebsiella pneumoniae, Citrobacter freundii, Clostridium butyricum, Clostridium pasteurianum, Escherichia coli str. K-12 substr. MG1655, Ogataea angusta, Saccharomyces cerevisiae, Rattus norvegicus, Schizosaccharomyces pombe 972h-
Source: MetaCyc
The source copy stores no step order; order and directions below are inferred from shared metabolites.

Reaction steps:
1. glycerol => 3-hydroxypropanal + H2O (EC 4.2.1.30)
   enzyme: glycerol dehydratase, gene not recorded (protein glycerol dehydratase subunit)
   enzyme: glycerol dehydratase [Klebsiella pneumoniae], encoded by dhaB1 (Q59476) + dhaB3 (Q59475) + dhaB2 (A8CIV5); cofactors: adenosylcobalamin; inhibited by Hg2+, p-chloromercuribenzoate, Ag+
   enzyme: glycerol dehydratase [Citrobacter freundii], encoded by dhaB (P45514) + dhaC (Q59273) + dhaE (Q59274); cofactors: adenosylcobalamin
   enzyme: glycerol dehydratase [Clostridium butyricum], encoded by dhaB1
2. H+ + NADH + 3-hydroxypropanal <=> NAD+ + 1,3-propanediol (EC 1.1.1.202)
   enzyme: 1,3-propanediol dehydrogenase, gene not recorded (protein 1,3-propanediol dehydrogenasesubunit)
   enzyme: 1,3-propanediol dehydrogenase, gene not recorded (protein 1,3-propanediol dehydrogenase subunit); activated by Mn2+
   enzyme: 1,3-propanediol dehydrogenase, gene not recorded (protein 1,3-propanediol dehydrogenase subunit); activated by Fe2+, Mn2+
   enzyme: 1,3-propanediol dehydrogenase [Klebsiella pneumoniae], encoded by dhaT
   enzyme: 1,3-propanediol dehydrogenase [Citrobacter freundii], encoded by dhaT
   enzyme: 1,3-propanediol dehydrogenase [Clostridium pasteurianum], encoded by dhaT
   enzyme: 1,3-propanediol dehydrogenase [Clostridium butyricum], encoded by dhaT
3. glycerol + NAD+ <=> H+ + dihydroxyacetone + NADH (EC 1.1.1.6)
   enzyme: glycerol dehydrogenase [Citrobacter freundii], encoded by dhaD (P45511); activated by Mn2+; inhibited by Zn2+
   enzyme: glycerol dehydrogenase, gene not recorded (protein glycerol dehydrogenase subunit); activated by ammonium; inhibited by N-ethylmaleimide, EDTA (competitive), 2-mercaptoethanol, iodoacetamide, dithioerythritol
   enzyme: glycerol dehydrogenase [Escherichia coli], encoded by gldA (b3945); activated by K+, ammonium, Rb+; inhibited by Cu2+, 8-hydroxyquinoline, o-phenanthroline, N-ethylmaleimide, Ca2+; located in cytosol
4. dihydroxyacetone + ATP => H+ + glycerone phosphate + ADP (EC 2.7.1.29)
   enzyme: dihydroxyacetone kinase, gene not recorded (protein dihydroxyacetone kinase subunit)
   enzyme: dihydroxyacetone kinase [Ogataea angusta], encoded by DAK (O60017)
   enzyme: dihydroxyacetone kinase [Saccharomyces cerevisiae], encoded by DAK2 (YFL053W), DAK1 (YML070W)
   enzyme: dihydroxyacetone kinase [Rattus norvegicus], encoded by Dak (Q4KLZ6)
   enzyme: dihydroxyacetone kinase [Citrobacter freundii], encoded by dhaK (P45510); activated by Ca2+ (allosteric), Mg2+ (allosteric)
   enzyme: dihdyroxyacetone kinase [Schizosaccharomyces pombe], encoded by dak2 (SPAC977.16c)

Genes (15): dhaB1, dhaB3, dhaB2, dhaB, dhaC, dhaE, dhaT, dhaD, gldA, DAK, DAK2, Dak, dhaK, dak2, DAK1

This is the pathway superpathway of glycerol degradation to 1,3-propanediol

Identifier: GOLPDLCAT-PWY
Pathway class: Glycerol Degradation
Sub-pathways: glycerol degradation III; glycerol degradation II
Expected taxonomic range: Pseudomonadota; Bacillota
Key reactions: glycerol dehydratase; glycerol dehydratase
